# B-cell linker protein with Phosphate (B cell linker, BLNK, UniProt F1MDI4)

Organism: not recorded
Cofactors: Phosphate

## Regulation
Tyrosine-protein kinase Lyn activates (+) B-cell linker protein with Phosphate
Tyrosine-protein kinase SYK with Phosphate activates (+) B-cell linker protein with Phosphate